3,3'-disulfanediyldipropannoate degradation (MetaCyc pathway; reactions matched in BKMS-react)

1. 3-sulfinopropanoyl-CoA + H2O = propanoyl-CoA + sulfite
   enzyme: 3-sulfinopropanoyl-CoA desulfinase (EC 3.13.1.4)
   note: natural substrates
   ids: MetaCyc RXN-15362; BRENDA BR51013
2. 3-mercaptopropionic acid + O2 = 3-sulfinopropionic acid
   enzyme: no enzyme assigned; cysteamine dioxygenase (EC 1.13.11.19) [Homo sapiens ADO; Mus musculus Ado]; cysteine dioxygenase (EC 1.13.11.20) [Homo sapiens CDO1; Mus musculus Cdo1; Arabidopsis thaliana PCO1, PCO2, PCO3, PCO4, PCO5; Bacillus subtilis subsp. subtilis str. 168 cdoA]; 3-mercaptopropionate dioxygenase (EC 1.13.11.91)
   note: natural substrates
   ids: MetaCyc RXN-15364; SABIO-RK 14728; BRENDA BR53171,BS261143
3. ATP + 3-sulfinopropionate + CoA = ADP + phosphate + 3-sulfinopropionyl-CoA
   enzyme:  (EC 6.2.1); succinate-CoA ligase (ADP-forming) (EC 6.2.1.5) [Homo sapiens SUCLG1, SUCLA2; Mus musculus Suclg1, Sucla2; Saccharomyces cerevisiae S288C LSC1, LSC2; Escherichia coli K-12 sucC, sucD; Arabidopsis thaliana At5g08300, At5g23250, At2g20420; Bacillus subtilis subsp. subtilis str. 168 sucC, sucD]
   note: natural substrates
   ids: MetaCyc RXN-15363; BRENDA BS416604
4. 3-sulfanylpropanoate + NAD+ = 3,3'-disulfanediyldipropanoate + NADH + H+
   enzyme:  (EC 1.8.1)
   note: natural substrates
   ids: MetaCyc RXN-15365
Gene names in square brackets are Swiss-Prot proteins with that EC number.